Relations of Homo sapiens GALNT6 in HumanCyc, through Pathway Commons
These relations were computed from reaction records, so a cited paper may support only one of the underlying steps.

GALNT6 catalyses a step that follows the step catalysed by CDC14A; CDC14B; CDC14C; CDKN3; CHP1; CTDNEP1; CTDP1; CTDSP1; CTDSP2; DUSP1; DUSP10; DUSP12; DUSP13A; DUSP13B; DUSP14; DUSP15; DUSP16; DUSP18; DUSP19; DUSP2; DUSP21; DUSP22; DUSP23; DUSP26; DUSP28.
GALNT6 catalyses a step that follows the step catalysed by DUSP29; DUSP3; DUSP4; DUSP5; DUSP6; DUSP7; DUSP8; DUSP9; EPM2A; GALE [PMID 15175331]; ILKAP; OGA [PMID 11788610]; PHLPP1; PHLPP2; PPEF1; PPEF2; PPM1A; PPM1B; PPM1D; PPM1E; PPM1F; PPM1G; PPM1H; PPM1J; PPM1K.
GALNT6 catalyses a step that follows the step catalysed by PPM1L; PPM1M; PPM1N; PPP1CA; PPP1CC; PPP1R10; PPP1R1C; PPP1R2C; PPP1R2P1; PPP1R3B; PPP1R3C; PPP1R3D; PPP1R7; PPP2CA; PPP2R1A; PPP2R5C; PPP3CA; PPP3CB; PPP3CC; PPP3R2; PPP4C; PPP4R1L; PPP4R2; PPP5C; PPP6C.
GALNT6 catalyses a step that follows the step catalysed by PPTC7; PTEN [PMID 9256433]; PTPMT1; SSH1; SSH2; SSH3; SSU72; UBLCP1; UGT2A1.
GALNT6 catalyses a step that precedes the step catalysed by NME1 [PMID 9924799]; NME2 [PMID 9924799]; NME2P1; NME3; NME4 [PMID 9098850]; NME5; NME6; NME7; RRM1 [PMID 16376858]; RRM2 [PMID 16376858]; RRM2B.
GALNT6 controls consumption of UDP-N-acetyl-alpha-D-galactosamine(2-).
GALNT6 controls production of UDP(3-) [PMID 9295285, 9394011, 9765313, 10767557, 12417297, 12507512 and 3 more].